D-alanine biosynthesis in Nitrosomonas eutropha (strain DSM 101675 / C91 / Nm57)

Class: Amino-acid biosynthesis

Sub-pathway: D-alanine from L-alanine
Step 1 of 1: Alanine racemase, gene alr (Neut_1531), UniProt Q0AFV7, EC 5.1.1.1
  L-alanine = D-alanine [RHEA:20249]
  Cofactors: pyridoxal 5'-phosphate
  Evidence for the pathway: by sequence model
